Organism: Drosophila melanogaster (Fruit fly)

Member: 4-hydroxybenzoate polyprenyltransferase, mitochondrial, gene Coq2, UniProt Q9VHS7, EC 2.5.1.39
  an all-trans-polyprenyl diphosphate + 4-hydroxybenzoate = a 4-hydroxy-3-(all-trans-polyprenyl)benzoate + diphosphate [RHEA:44504]
  Cofactors: Mg(2+)
  Location: Mitochondrion inner membrane; Multi-pass membrane protein; Matrix side
  Evidence for the pathway: by sequence model
Member: Ubiquinone biosynthesis protein COQ4 homolog, mitochondrial, gene Coq4, UniProt Q9VVG6, EC 4.1.1.130
  a 4-hydroxy-3-methoxy-5-(all-trans-polyprenyl)benzoate + H(+) = a 2-methoxy-6-(all-trans-polyprenyl)phenol + CO2 [RHEA:81179]
  Cofactors: Zn(2+)
  Location: Mitochondrion inner membrane; Peripheral membrane protein; Matrix side
  Evidence for the pathway: by sequence model
Member: 2-methoxy-6-polyprenyl-1,4-benzoquinol methylase, mitochondrial, gene Coq5, UniProt Q9VYF8, EC 2.1.1.201
  a 2-methoxy-6-(all-trans-polyprenyl)benzene-1,4-diol + S-adenosyl-L-methionine = a 5-methoxy-2-methyl-3-(all-trans-polyprenyl)benzene-1,4-diol + S-adenosyl-L-homocysteine + H(+) [RHEA:28286]
  Location: Mitochondrion inner membrane; Peripheral membrane protein; Matrix side
  Evidence for the pathway: by sequence model
Member: Ubiquinone biosynthesis monooxygenase COQ6, mitochondrial, gene Coq6, UniProt Q9VMQ5, EC 1.14.15.45, 1.14.15.46
  a 4-hydroxy-3-(all-trans-polyprenyl)benzoate + 2 reduced [2Fe-2S]-[ferredoxin] + O2 + 2 H(+) = a 3,4-dihydroxy-5-(all-trans-polyprenyl)benzoate + 2 oxidized [2Fe-2S]-[ferredoxin] + H2O [RHEA:81195]
  a 2-methoxy-6-(all-trans-polyprenyl)phenol + 2 reduced [2Fe-2S]-[ferredoxin] + O2 + 2 H(+) = a 2-methoxy-6-(all-trans-polyprenyl)benzene-1,4-diol + 2 oxidized [2Fe-2S]-[ferredoxin] + H2O [RHEA:81183]
  Cofactors: FAD
  Location: Mitochondrion inner membrane; Peripheral membrane protein; Matrix side
  Function: FAD-dependent monooxygenase required for two non-consecutive steps during ubiquinone biosynthesis. Required for the C5-ring hydroxylation during ubiquinone biosynthesis by catalyzing the hydroxylation of 4-hydroxy-3-(all-trans-polyprenyl)benzoic acid to 3,4-dihydroxy-5-(all-trans-polyprenyl)benzoic acid. Also acts downstream of coq4, for the C1-hydroxylation during ubiquinone biosynthesis by catalyzing the hydroxylation of 2-methoxy-6-(all-trans-polyprenyl)phenol to 2-methoxy-6-(all-trans-polyprenyl)benzene-1,4-diol. The electrons required for the hydroxylation reaction are funneled indirectly to Coq6 from NADPH via a ferredoxin/ferredoxin reductase system.
  Evidence for the pathway: by sequence model
Member: Ubiquinone biosynthesis protein COQ9, mitochondrial, gene Coq9, UniProt Q8MKN0
  Location: Mitochondrion
  Function: Membrane-associated protein that warps the membrane surface to access and bind aromatic isoprenes with high specificity, including ubiquinone (CoQ) isoprene intermediates and presents them directly to Coq7, therefore facilitating the Coq7-mediated hydroxylase step. Participates in the biosynthesis of coenzyme Q, also named ubiquinone, an essential lipid-soluble electron transporter for aerobic cellular respiration.
  Evidence for the pathway: by similarity
Member: NAD(P)H oxidoreductase RTN4IP1, mitochondrial, gene Rtn4ip1, UniProt Q8IPZ3, EC 1.6.5.2
  a quinone + NADH + H(+) = a quinol + NAD(+) [RHEA:46160]
  a quinone + NADPH + H(+) = a quinol + NADP(+) [RHEA:46164]
  Location: Mitochondrion matrix
  Evidence for the pathway: experimental (PMID:37884807)

Pathway: ubiquinone biosynthesis (cofactor biosynthesis) in Drosophila melanogaster (Fruit fly).
